EC 1.17.9.1: 4-methylphenol dehydrogenase (hydroxylating) (BRENDA) (part 2 of 2)

Molecular weight:
- 10000 Da (alpha, beta, 2 * 58000 + 2 * 10000, c-type cytochrome subunit PchC (beta) and two flavoprotein subunits PchF (alpha)); Pseudomonas putida [Efimov 2004a]
- 100000 Da (hydroxylase B, gel filtration); Pseudomonas putida [Keat 1978]
- 108000 Da (hydroxylase A, gel filtration); Pseudomonas putida [Keat 1978]
- 114000 Da (hydroxylase A, equilibrium sedimentation); Pseudomonas putida [Keat 1978]
- 115000 Da (sedimentation equilibrium ultracentrifugation); Pseudomonas putida [Hopper 1977]
- 136000 Da; Pseudomonas putida [Cunane 2005]
- 14000 Da (equilibrium sedimentation); Pseudomonas putida [Causer 1984]
- 48600 Da (alpha2beta2, 2 * 8780 + 2 * 48600, 8780 Da cytochrome subunit and 48600 Da flavoprotein subunit, amino acid analysis); Pseudomonas putida [McIntire 1986]
- 49000 Da (alpha2,beta2, 2 * 8500 + 2 * 49000, 95000 Da cytochrome subunit and 49000 Da flavoprotein subunit, amino acid analysis); Pseudomonas putida [Shamala 1986]
- 56000 Da (2 * 56000, hydroxylase B, SDS-PAGE after incubation with mercaptoethanol); Pseudomonas putida [Keat 1978]
- 56000 Da (2 * 56000, one subunit is a c-cytochrome and the other a flavoprotein, SDS-PAGE after incubation with SDS and mercaptoethanol); Pseudomonas putida [Hopper 1977]
- 58000 Da (2 * 58000, hydroxylase A, SDS-PAGE after incubation with mercaptoethanol); Pseudomonas putida [Keat 1978]
- 58000 Da (alpha, beta, 2 * 58000 + 2 * 10000, c-type cytochrome subunit PchC (beta) and two flavoprotein subunits PchF (alpha)); Pseudomonas putida [Efimov 2004a]
- 58700 Da (alpha, beta, 2 * 58700 + 2 * 9200, c-type cytochrome subunit PchC (beta) and two flavoprotein subunits PchF (alpha)); Pseudomonas putida [Efimov 2005]
- 58700 Da (alpha2beta2, 2 * 58700 + 2 * 9200, c-type cytochrome subunit PchC (beta) and two flavoprotein subunits PchF (alpha)); Pseudomonas putida [Cunane 2005]
- 59500 Da (alpha, beta, 2 * 59500 + 2 * 9200, c-type cytochrome subunit PchC (beta) and two flavoprotein subunits PchF (alpha)); Pseudomonas putida [Efimov 2004b]
- 8500 Da (alpha2,beta2, 2 * 8500 + 2 * 49000, 95000 Da cytochrome subunit and 49000 Da flavoprotein subunit, amino acid analysis); Pseudomonas putida [Shamala 1986]
- 8780 Da (alpha2beta2, 2 * 8780 + 2 * 48600, 8780 Da cytochrome subunit and 48600 Da flavoprotein subunit, amino acid analysis); Pseudomonas putida [McIntire 1986]
- 9200 Da (alpha, beta, 2 * 58700 + 2 * 9200, c-type cytochrome subunit PchC (beta) and two flavoprotein subunits PchF (alpha)); Pseudomonas putida [Efimov 2005]
- 9200 Da (alpha, beta, 2 * 59500 + 2 * 9200, c-type cytochrome subunit PchC (beta) and two flavoprotein subunits PchF (alpha)); Pseudomonas putida [Efimov 2004b]
- 9200 Da (alpha2beta2, 2 * 58700 + 2 * 9200, c-type cytochrome subunit PchC (beta) and two flavoprotein subunits PchF (alpha)); Pseudomonas putida [Cunane 2005]
- 99000 Da (hydroxylase B, equilibrium sedimentation); Pseudomonas putida [Keat 1978]

pH optimum:
- 7.5 (assay at); Pseudomonas fluorescens [Joesaar 2010]
- 7.6 (assay at); Geobacter metallireducens [Peters 2007]
- 8.3; Pseudomonas putida [McIntire 1985]
- 9 (assay at); Pseudomonas putida [Chen 2014a]

Temperature optimum:
- 30 °C (assay at); Geobacter metallireducens [Peters 2007]

Storage:
- -20°C, stable for a few days; Pseudomonas putida [Hopper 1977]

Crystal structure:
- crystals prepared by free interface diffusion method in 8% polyethylene glycol 8000; Pseudomonas putida [Shamala 1985]
- native enzyme and alpha subunit, sitting drop vapor diffusion method; Pseudomonas putida [Cunane 2005]
- X-ray crystal structure at 2.5 resolution; Pseudomonas putida [Cunane 2000]

Cloning:
- expressed in Escherichia coli; Pseudomonas putida [Cunane 2005, Efimov 2005]
- expressed in Escherichia coli as a His-tagged fusion protein; Pseudomonas putida [Chen 2014a]
- expressed in Escherichia coli BL21(DE3); Pseudomonas putida [Efimov 2004b]
- expressed in Escherichia coli BL21(DE3) cells; Pseudomonas putida [Chen 2014b]
- expression in Escherichia coli JM109 and Pseudomonas putida RA4007; Pseudomonas putida [Kim 1994]
- expression of the flavoprotein subunit with non-covalently attached FAD in Escherichia coli; Pseudomonas putida [Efimov 2004a]
- overexpression of the flavoprotein in Escherichia coli; Pseudomonas putida [Engst 1999]
- the 9200 Da c-type cytochrome subunit from Pseudomonas putida NCIMB 9869 is overexpressed in recombinant form in Pseudomonas aeruginosa PAO1-LAC. Efforts to produce the cytochrome in Escherichia coli using a pET vector, with or without its signal peptide, are unsuccessful, yielding relatively low levels of the protein; Pseudomonas putida [Cronin 2000]
- the pchACXF operon encodes p-hydroxybenzaldehyde dehydrogenase and PCMH, mapping of the transcriptional start sites of the pch operons, DNA and amino acid sequence determination and analysis, sequence comparisons, and phylogenetic analysis, gene pchF expression in Escherichia coli strain DH5alpha; Pseudomonas fluorescens [Joesaar 2010]

Purification:
- 380fold purification of the soluble components including the active site of the enzyme membrane complex by membrane preparation, solubilization of the complex with lauryldimethylamine N-oxide, gel filtration, and hydrophobic interaction chromatography; Geobacter metallireducens [Johannes 2008]
- native and mutant enzymes from Escherichia coli; Pseudomonas putida [Efimov 2004b]
- Ni-NTA column chromatography; Pseudomonas putida [Chen 2014b]
- partial; denitrifying bacterium [Bossert 1989]
- recombinant enzyme; Pseudomonas putida [Cunane 2005]
- recombinant enzyme from Escherichia coli; Pseudomonas putida [Kim 1994]
- recombinant enzymes; Pseudomonas putida [Efimov 2004a]
- recombinant protein; Pseudomonas putida [Efimov 2005]
- the 9200 Da c-type cytochrome subunit from Pseudomonas putida NCIMB 9869, overexpressed in recombinant form in Pseudomonas aeruginosa PAO1-LAC; Pseudomonas putida [Cronin 2000]
- using Ni-NTA-chromatography; Pseudomonas putida [Chen 2014a]

Application:
- analysis (the enzyme is used as a tool to characterize catabolic differences between phenol- and p-cresol-degrading Pseudomonas fluorescens strains PC18 and PC24, overview); Pseudomonas fluorescens [Joesaar 2010]

Names used:
- consists of a c-type cytochrome subunit PchC and two flavoprotein subunits PchF; Pseudomonas putida [Efimov 2004a]
- p-cresol methylhydroxylase; Geobacter metallireducens, Pseudomonas putida [Peters 2007, Johannes 2008, Chen 2014a, Chen 2014b]
- p-cresol methylhydroxylase A (2 enzyme forms with various MW and Km are formed during growth on 3,5-xylenol - hydroxylase A - and 4-cresol - hydroxylase B); Pseudomonas putida [Keat 1978]
- p-cresol methylhydroxylase B (2 enzyme forms with various MW and Km are formed during growth on 3,5-xylenol - formation of hydroxylase A - and on 4-cresol - formation of hydroxylase B); Pseudomonas putida [Keat 1978]
- p-cresolmethylhydroxylase; Pseudomonas fluorescens [Joesaar 2010]
- pchC; Pseudomonas putida [Chen 2014b]
- pchF; Pseudomonas putida [Chen 2014a, Chen 2014b]
- PCMH; Geobacter metallireducens, Pseudomonas fluorescens, Pseudomonas putida [Johannes 2008, Joesaar 2010, Chen 2014a, Chen 2014b]

References:
[Bossert 1989] Bossert, I.D.; Whited, G.; Gibson, D.T.; Young, L.Y. Anaerobic oxidation of p-cresol mediated by a partially purified methylhydroxylase from a denitrifying bacterium (1989), J. Bacteriol., 171, 2956-2962.
[Hopper 1977] Hopper, D.J.; Taylor, D.G. The purification and properties of p-cresol-(acceptor) oxidoreductase (hydroxylating), a flavocytochrome from Pseudomonas putida (1977), Biochem. J., 167, 155-162.
[Causer 1984] Causer, M.J.; Hopper, D.J.; McIntire, W.S.; Singer, T.P. Azurin from Pseudomonas putida: an electron acceptor for p-cresol methylhydroxylase (1984), Biochem. Soc. Trans., 12, 1131-1132.
[Shamala 1985] Shamala, N.; Lim, L.W.; Mathews, F.S. Preliminary X-ray study of p-cresol methylhydroxylase (flavocytochrome c) from Pseudomonas putida N.C.I.B. 9869 (1985), J. Mol. Biol., 183, 517-518.
[McIntire 1985] McIntire, W.; Hopper, D.J.; Singer, T.P. p-Cresol methylhydroxylase. assay and general properties (1985), Biochem. J., 228, 325-335.
[Kim 1994] Kim, J.; Fuller, J.H.; Cecchini, G.; McIntire, W.S. Cloning, sequencing, and expression of the structural genes for the cytochrome and flavoprotein subunits of p-cresol methylhydroxylase from two strains of Pseudomonas putida (1994), J. Bacteriol., 176, 6349-6361.
[Shamala 1986] Shamala, N.; Lim, L.W.; Mathews, F.S.; McIntire, W.; Singer, T.P.; Hopper, D.J. Structure of an intermolecular electron-transfer complex: p-cresol methylhydroxylase at 6.0-A resolution (1986), Proc. Natl. Acad. Sci. USA, 83, 4626-4630.
[McIntire 1986] McIntire, W.; Singer, T.P.; Smith, A.J.; Mathews, F.S. Amino acid and sequence analysis of the cytochrome and flavoprotein subunits of p-cresol methylhydroxylase (1986), Biochemistry, 25, 5975-5981.
[Keat 1978] Keat, M.J.; Hopper, D.J. p-Cresol and 3,5-xylenol methylhydroxylases in Pseudomonas putida N.C.I.B. 9896 (1978), Biochem. J., 175, 649-658.
[Cunane 2000] Cunane, L.M.; Chen, Z.W.; Shamala, N.; Mathews, F.S.; Cronin, C.N.; McIntire, W.S. Structures of the flavocytochrome p-cresol methylhydroxylase and its enzyme-substrate complex: Gated substrate entry and proton relays support the proposed catalytic mechanism (2000), J. Mol. Biol., 295, 357-374.
[Engst 1999] Engst, S.; Kuusk, V.; Efimov, I.; Cronin, C.N.; McIntire, W.S. Properties of p-cresol methylhydroxylase flavoprotein overproduced by Escherichia coli (1999), Biochemistry, 38, 16620-16628.
[Cronin 2000] Cronin, C.N.; McIntire, W.S. Heterologous expression in Pseudomonas aeruginosa and purification of the 9.2-kDa c-type cytochrome subunit of p-cresol methylhydroxylase (2000), Protein Expr. Purif., 19, 74-83.
[Efimov 2004a] Efimov, I.; McIntire, W.S. A study of the spectral and redox properties and covalent flavinylation of the flavoprotein component of p-cresol methylhydroxylase reconstituted with FAD analogues (2004), Biochemistry, 43, 10532-10546.
[Efimov 2004b] Efimov, I.; Cronin, C.N.; Bergmann, D.J.; Kuusk, V.; McIntire, W.S. Insight into covalent flavinylation and catalysis from redox, spectral, and kinetic analyses of the R474K mutant of the flavoprotein subunit of p-cresol methylhydroxylase (2004), Biochemistry, 43, 6138-6148.
[Cunane 2005] Cunane, L.M.; Chen, Z.W.; McIntire, W.S.; Mathews, F.S. p-Cresol methylhydroxylase: alteration of the structure of the flavoprotein subunit upon its binding to the cytochrome subunit (2005), Biochemistry, 44, 2963-2973.
[Efimov 2005] Efimov, I.; McIntire, W.S. Relationship between charge-transfer interactions, redox potentials, and catalysis for different forms of the flavoprotein component of p-cresol methylhydroxylase (2005), J. Am. Chem. Soc., 127, 732-741.
[Peters 2007] Peters, F.; Heintz, D.; Johannes, J.; van Dorsselaer, A.; Boll, M. Genes, enzymes, and regulation of para-cresol metabolism in Geobacter metallireducens (2007), J. Bacteriol., 189, 4729-4738.
[Johannes 2008] Johannes, J.; Bluschke, A.; Jehmlich, N.; von Bergen, M.; Boll, M. Purification and characterization of active site components of the putative p-cresol methylhydroxylase membrane complex from Geobacter metallireducens (2008), J. Bacteriol., 190, 6493-6500.
[Joesaar 2010] Joesaar, M.; Heinaru, E.; Viggor, S.; Vedler, E.; Heinaru, A. Diversity of the transcriptional regulation of the pch gene cluster in two indigenous p-cresol-degradative strains of Pseudomonas fluorescens (2010), FEMS Microbiol. Ecol., 72, 464-475.
[Chen 2014a] Chen, Y.F.; Chao, H.; Zhou, N.Y. The catabolism of 2,4-xylenol and p-cresol share the enzymes for the oxidation of para-methyl group in Pseudomonas putida NCIMB 9866 (2014), Appl. Microbiol. Biotechnol., 98, 1349-1356.
[Chen 2014b] Chen, Y.; Chao, H.; Zhou, N. The catabolism of 2,4-xylenol and p-cresol share the enzymes for the oxidation of para-methyl group in Pseudomonas putida NCIMB 9866 (2014), Appl. Microbiol. Biotechnol., 98, 1349-1356 .